Curated chemical-gene interactions, Comparative Toxicogenomics Database
Organism: Rattus norvegicus

The compound results in increased expression of mRNA:
- Abcb1b, Acmsd, Acsl3, Akr7a3, Aldh1a1, ALDH1A4, Atp6v1d, Bax, Cblc, Ccng1, Cd276, Cyp4f5, Epcam, Ephx1, Fas, Gstm1, Hsd17b6, Il2ra, Mgmt, Nupr1, Pbsn, Rhobtb2, Slc16a10, Spink1, Sugct, Sult2a1 (PMID 17070881)
- Por (PMID 15089088)

The compound results in decreased expression of mRNA:
- Aen, Apoa2, Apoa4, Apoc3, Btg2, C7, Cdkn1a, Cpq, Cryab, Cyp2c13, Ddah1, Fas, Fhit, Gria3, Or2at1, Phlda3, Serpina7, Sulf2, Zmat3 (PMID 17070881)
- Tsc22d1 (PMID 15089088)

Compound: 4-acetylaminofluorene (MeSH C028676)
